Diseases associated with glycosaminoglycan metabolism

Organism: Homo sapiens
Source: Reactome R-HSA-3560782

A number of genetic disorders are caused by mutations in the genes encoding glycosyltransferases and sulfotransferases, enzymes responsible for the synthesis of glycosaminoglycans (GAGs) as well as hexosaminidase degradation of GAGs (Mizumoto et al. 2013).
Evidence (PubMed): 23457301

Parent pathway: Diseases of glycosylation
Child pathways:
- Defective B3GAT3 causes JDSSDHD
- Defective ST3GAL3 causes MCT12 and EIEE15
- Defective EXT2 causes exostoses 2
- Defective B3GALT6 causes EDSP2 and SEMDJL1
- Defective HEXB causes GM2-gangliosidosis 2
- Defective B4GALT1 causes B4GALT1-CDG (CDG-2d)
- Defective SLC26A2 causes chondrodysplasias
- Defective B4GALT7 causes EDS, progeroid type
- Defective CHST3 causes SEDCJD
- Defective EXT1 causes exostoses 1, TRPS2 and CHDS
- Defective CHSY1 causes TPBS
- Defective HEXA causes GM2-gangliosidosis 1
- Defective CHST14 causes EDS, musculocontractural type
- Defective CHST6 causes MCDC1
- Defective PAPSS2 causes SEMD-PA

Genes (sub-pathways included) (41): ACAN, AGRN, B3GALT6, B3GAT3, B4GALT1, B4GALT7, BCAN, BGN, CHST14, CHST3, CHST6, CHSY1, CSPG4, CSPG5, DCN, EXT1, EXT2, FMOD, GPC1, GPC2, GPC3, GPC4, GPC5, GPC6, HEXA, HEXB, HSPG2, KERA, LUM, NCAN, OGN, OMD, PAPSS2, PRELP, SDC1, SDC2, SDC3, SDC4, SLC26A2, ST3GAL3, VCAN